Organism: Mus musculus
Source: PhosphoSitePlus regulatory sites

Modified sites with a known effect (1):
- T119 phosphorylation: TNGPPPWtPTLPSSE | domain CBX7_C | function: molecular association, regulation | process: transcription, inhibited | protein binding: PCGF2 (induced); RNF2 (induced); BMI1 (induced) | note: enhances p16 repression | PMID 24194518

Protein: Cbx7 (chromobox 7)
Protein type: Transcription regulation
UniProt: Q8VDS3
